# Pseudomonas phage exonuclease
KEGG ortholog K27295
